RHEA:33927: 6-hydroxy-3-succinoylpyridine 3-monooxygenase

Enzyme classification: EC 1.14.13.163, 6-hydroxy-3-succinoylpyridine 3-monooxygenase
Equation: 4-(6-hydroxypyridin-3-yl)-4-oxobutanoate + 2 NADH + O2 + 2 H(+) = 2,5-dihydroxypyridine + succinate semialdehyde + 2 NAD(+) + H2O
Left side:
- 4-(6-hydroxypyridin-3-yl)-4-oxobutanoate [4-(6-hydroxypyridin-3-yl)-4-oxobutyrate]: CHEBI:66893; formula C9H8NO4, charge -1; SMILES O=C([O-])CCC(=O)c1ccc(O)nc1
- O2 [dioxygen]: CHEBI:15379; formula O2, charge 0; SMILES O=O
- 2 x NADH [NADH(2−)]: CHEBI:57945; formula C21H27N7O14P2, charge -2; SMILES NC(=O)C1=CN([C@@H]2O[C@H](COP(=O)([O-])OP(=O)([O-])OC[C@H]3O[C@@H](n4cnc5c(N)ncnc54)[C@H](O)[C@@H]3O)[C@@H](O)[C@H]2O)C=CC1
- 2 x H(+) [hydron]: CHEBI:15378; formula H, charge 1; SMILES [H+]
Right side:
- 2,5-dihydroxypyridine [pyridine-2,5-diol]: CHEBI:16364; formula C5H5NO2, charge 0; SMILES Oc1ccc(O)nc1
- succinate semialdehyde [4-oxobutanoate]: CHEBI:57706; formula C4H5O3, charge -1; SMILES O=CCCC(=O)[O-]
- H2O [water]: CHEBI:15377; formula H2O, charge 0; SMILES O
- 2 x NAD(+) [NAD(1−)]: CHEBI:57540; formula C21H26N7O14P2, charge -1; SMILES NC(=O)c1ccc[n+]([C@@H]2O[C@H](COP(=O)([O-])OP(=O)([O-])OC[C@H]3O[C@@H](n4cnc5c(N)ncnc54)[C@H](O)[C@@H]3O)[C@@H](O)[C@H]2O)c1
Reaction SMILES (left to right): O=C([O-])CCC(=O)C1=CC=C(O)N=C1.NC(=O)C1=CN([C@@H]2O[C@H](COP(=O)([O-])OP(=O)([O-])OC[C@H]3O[C@@H](N4C=NC5=C4N=CN=C5N)[C@H](O)[C@@H]3O)[C@@H](O)[C@H]2O)C=CC1.NC(=O)C1=CN([C@@H]2O[C@H](COP(=O)([O-])OP(=O)([O-])OC[C@H]3O[C@@H](N4C=NC5=C4N=CN=C5N)[C@H](O)[C@@H]3O)[C@@H](O)[C@H]2O)C=CC1.O=O.[H+].[H+]>>OC1=CN=C(O)C=C1.O=CCCC(=O)[O-].NC(=O)C1=CC=C[N+]([C@@H]2O[C@H](COP(=O)([O-])OP(=O)([O-])OC[C@H]3O[C@@H](N4C=NC5=C4N=CN=C5N)[C@H](O)[C@@H]3O)[C@@H](O)[C@H]2O)=C1.NC(=O)C1=CC=C[N+]([C@@H]2O[C@H](COP(=O)([O-])OP(=O)([O-])OC[C@H]3O[C@@H](N4C=NC5=C4N=CN=C5N)[C@H](O)[C@@H]3O)[C@@H](O)[C@H]2O)=C1.[H]O[H]
Status: approved, chemically balanced.
Cross-references: MetaCyc RXN-13081; KEGG R09472

Enzymes curated in Swiss-Prot (2 proteins, 1 organisms):
- Pseudomonas putida (strain DSM 28022 / S16): hspA, 6-hydroxy-3-succinoylpyridine 3-monooxygenase HspA (B1N1A2; experimental; PMID:18203859); hspB, 6-hydroxy-3-succinoylpyridine 3-monooxygenase HspB (F8G0M4; experimental; PMID:21949128)

Literature: PMID:25054198, PMID:38415602, PMID:18203859, PMID:21949128
